Ortholog: polycomb protein SUZ12
KEGG ortholog K11463
Symbol: SUZ12

Pathways:
  Polycomb repressive complex (map03083)

Diseases:
  Imagawa-Matsumoto syndrome (H02522)

Functional classification:
  KEGG Orthology (KO) > Brite Hierarchies > Protein families: genetic information processing > Chromosome and associated proteins
  Chromosome and associated proteins > Eukaryotic type > Histone modification proteins > Polycomb repressive complex (PRC) and associated proteins > PRC2.1
  Chromosome and associated proteins > Eukaryotic type > Histone modification proteins > Polycomb repressive complex (PRC) and associated proteins > PRC2.2

Genes in model organisms:
  Homo sapiens (human): SUZ12
  Mus musculus (house mouse): Suz12
  Drosophila melanogaster (fruit fly): Su(z)12
  Arabidopsis thaliana (thale cress): FIS2, VRN2, EMF2
  Rattus norvegicus (rat): Suz12
  Danio rerio (zebrafish): suz12b, suz12a
  Oryza sativa japonica (Japanese rice): 4346674

References:
  Cao R and Zhang Y. SUZ12 is required for both the histone methyltransferase activity and the silencing function of the EED-EZH2 complex. Mol Cell 15:57-67 (2004) PMID:15225548
